# 3-deoxy-8-phosphooctulonate synthase (KDSA1, UniProt Q9AV97)

Organism: Arabidopsis thaliana
EC: 2.5.1.55
Copies in the complex: 4

## Function
3-deoxy-8-phosphooctulonate synthase is an enzyme in the cytosol that catalyzes a reaction in the CMP-3-deoxy-D-manno-octulosonate (CMP-Kdo) pathway whereby D-arabinofuranose 5-phosphate is converted into 3-deoxy-D-manno-octulosonate 8-phosphate (KDO-8P). The enzme is a homotetramer.

## Reactions catalysed
D-arabinofuranose 5-phosphate + Water + Phosphoenolpyruvic acid => 3-deoxy-D-manno-octulosonate 8-phosphate 	 + Phosphate